Automatic matches of the figure's words to Homo sapiens gene names (unchecked): TNF, BAX, IL6, JUN, PTGS2, GSK3B, BAD, BCL2

Caption: AD-integrated pathway (+p represents phosphorylation).
Paper: Network pharmacology analysis reveals neuroprotective effects of the Qin-Zhi-Zhu-Dan Formula in Alzheimer’s disease. Wenxiu Xu, et al. Front Neurosci. 2022;16:943400. PMC9632440, F7
Pathway figure: Network pharmacology analysis reveals neuroprotective effects of the Qin-Zhi-Zhu-Dan Formula in Alzheimer’s disease
